A biosynthetic gene cluster
Organism: Rothia   dentocariosa  ATCC 17931 (NCBI taxon 762948)
Biosynthetic class: ribosomal, RiPP (RiPP type Lanthipeptide)
Locus: CP002280.1, positions 1118511-1170352. Evidence linking the locus to the compound: Heterologous expression [doi:10.1002/bip.22326]; Correlation of genomic and metabolomic data [doi:10.1002/bip.22326]
Annotation: completeness complete, quality low, entry pending.

Genes, in cluster order
- HMPREF0733_11050 (ADP40507.1; 663 aa, - strand): peptidase family M13. EC 3.4.24.-
- metE (HMPREF0733_11051, ADP40508.1; 773 aa, - strand): 5-methyltetrahydropteroyltriglutamate-- homocysteine S-methyltransferase. EC 2.1.1.14
- HMPREF0733_11052 (ADP40509.1; 343 aa, - strand): methylenetetrahydrofolate reductase (NAD(P)H). EC 1.5.1.20
- HMPREF0733_11053 (ADP40510.1; 68 aa, + strand): hypothetical protein
- HMPREF0733_11054 (ADP40511.1; 333 aa, + strand): oxidoreductase, aldo/keto reductase family protein. predicted role: biosynthetic, additional
- HMPREF0733_11055 (ADP40512.1; 493 aa, + strand): MFS transporter, SP family. predicted role: transport
- HMPREF0733_11056 (ADP40513.1; 51 aa, - strand): hypothetical protein
- HMPREF0733_11057 (ADP40514.1; 54 aa, - strand): hypothetical protein
- HMPREF0733_11058 (ADP40515.1; 433 aa, + strand): unspecific monooxygenase. predicted role: biosynthetic, additional; domains p450
- HMPREF0733_11059 (ADP40516.1; 53 aa, + strand): hypothetical protein. predicted role: biosynthetic; domains cypemycin
- HMPREF0733_11060 (ADP40517.1; 275 aa, + strand): hypothetical protein
- HMPREF0733_11061 (ADP40518.1; 306 aa, + strand): hypothetical protein
- HMPREF0733_11062 (ADP40519.1; 190 aa, + strand): hypothetical protein. predicted role: biosynthetic, additional; domains Flavoprotein
- HMPREF0733_11063 (ADP40520.1; 469 aa, + strand): FAD dependent oxidoreductase. predicted role: biosynthetic, additional
- HMPREF0733_11064 (ADP40521.1; 62 aa, + strand): hypothetical protein
- lanM (HMPREF0733_11065, ADP40522.1; 953 aa, + strand): type 2 lantibiotic biosynthesis protein LanM. predicted role: biosynthetic; domains DUF4135, LANC_like
- HMPREF0733_11066 (ADP40523.1; 721 aa, + strand): ABC transporter, ATP-binding protein. predicted role: transport; domains Peptidase_C39
- HMPREF0733_11067 (ADP40524.1; 66 aa, - strand): hypothetical protein
- HMPREF0733_11068 (ADP40525.1; 66 aa, + strand): hypothetical protein
- lanM (HMPREF0733_11069, ADP40526.1; 952 aa, + strand): type 2 lantibiotic biosynthesis protein LanM. predicted role: biosynthetic; domains DUF4135, LANC_like
- HMPREF0733_11070 (ADP40527.1; 737 aa, + strand): ABC transporter, ATP-binding protein. predicted role: transport; domains Peptidase_C39
- HMPREF0733_11071 (ADP40528.1; 169 aa, - strand): hypothetical protein
- HMPREF0733_11072 (ADP40529.1; 117 aa, - strand): hypothetical protein
- HMPREF0733_11073 (ADP40530.1; 417 aa, + strand): hypothetical protein
- HMPREF0733_11074 (ADP40531.1; 121 aa, + strand): glyoxalase family protein
- HMPREF0733_11075 (ADP40532.1; 246 aa, - strand): transglycosylase SLT domain protein
- HMPREF0733_11076 (ADP40533.1; 247 aa, - strand): hypothetical protein
- HMPREF0733_11077 (ADP40534.1; 42 aa, - strand): hypothetical protein
- HMPREF0733_11078 (ADP40535.1; 40 aa, + strand): hypothetical protein
- HMPREF0733_11079 (ADP40536.1; 707 aa, - strand): ABC transporter, ATP-binding protein. predicted role: transport; domains Peptidase_C39
- lanM (HMPREF0733_11080, ADP40537.1; 973 aa, - strand): type 2 lantibiotic biosynthesis protein LanM. predicted role: biosynthetic; domains DUF4135, LANC_like
- HMPREF0733_11081 (ADP40538.1; 52 aa, - strand): hypothetical protein
- HMPREF0733_11082 (ADP40539.1; 105 aa, - strand): hypothetical protein
- HMPREF0733_11083 (ADP40540.1; 252 aa, + strand): ABC transporter, ATP-binding protein. predicted role: transport
- HMPREF0733_11084 (ADP40541.1; 916 aa, + strand): efflux ABC transporter, permease protein
- HMPREF0733_11085 (ADP40542.1; 984 aa, - strand): putative nitrite reductase, copper-dependent
- HMPREF0733_11086 (ADP40543.1; 210 aa, + strand): hypothetical protein
- HMPREF0733_11087 (ADP40544.1; 436 aa, + strand): Tat pathway signal sequence domain protein

References: doi:10.1002/bip.22326, doi:10.1038/s41564-023-01524-6

This cluster makes LANII-293 (MIBiG BGC0003097).

Compounds
- LANII-293: bioactivity: antibacterial; structure evidence: MS/MS [doi:10.1038/s41564-023-01524-6]